Reaction catalysed:
- (2E,6E)-farnesyl diphosphate = (+)-eremophilene + diphosphate
Rhea reactions: (2E,6E)-farnesyl diphosphate = (+)-eremophilene + diphosphate (RHEA:52804)
Cofactors recorded on its proteins: Mg(2+) (2)
Pathways recorded on its proteins:
- Secondary metabolite biosynthesis; terpenoid biosynthesis (2)

Swiss-Prot proteins (2 in 2 organisms):
- Gibberella fujikuroi (strain CBS 195.34 / IMI 58289 / NRRL A-6831) (Bakanae and foot rot disease fungus) (Fusarium fujikuroi): STC3 (S0DX56)
- Sorangium cellulosum (strain So ce56) (Polyangium cellulosum (strain So ce56)): geoA (A9FZ87)

This is EC 4.2.3.164, (+)-eremophilene synthase.
Class: Lyases (EC 4.-.-.-) > Carbon-oxygen lyases (EC 4.2.-.-) > Acting on phosphates (EC 4.2.3.-)
Comments:
- The enzyme has been identified in the myxobacterium Sorangium cellulosum and in the fungus Fusarium fujikuroi.
